Siah1a (MGI:MGI:108064)
Organism: Mus musculus
Type: Gene Ontology causal activity model

Annotated activities:
- Siah1a acts causally upstream of or within post-embryonic development [mutant phenotype: PMID 11884614]
- Siah1a acts causally upstream of or within regulation of multicellular organism growth [mutant phenotype: PMID 11884614]
- Siah1a acts causally upstream of or within spermatogenesis [mutant phenotype: PMID 11884614]
- Siah1a acts causally upstream of or within male meiosis I [mutant phenotype: PMID 11884614]
- Siah1a acts causally upstream of or within ubiquitin-dependent protein catabolic process [sequence orthology: GO_REF:0000008]
- Siah1a has ubiquitin protein ligase activity [sequence orthology: GO_REF:0000008]